A KEGG ortholog group

Name of this ortholog: D-xylulose 5-phosphate:acyl-carrier protein glycolyltransferase system subunit beta
KEGG ortholog K28325
Symbol: sclQ4
EC: 2.3.1.330
